MNXR134675: reaction in the MetaNetX namespace

Reaction: Enin (MNXM1364369) = Mirtillin (MNXM1368205) + ethene (MNXM740127)
Mass and charge balanced.
Compounds:
- Enin (MNXM1364369; seedM:cpd08922), C23H24O12, charge 0, SMILES COC1=CC(C2=C(O[C@@H]3O[C@H](CO)[C@@H](O)[C@H](O)[C@H]3O)C=C3C(=O)C=C(O)C=C3O2)=CC(OC)=C1O
- Mirtillin (MNXM1368205; seedM:cpd08920), C21H20O12, charge 0, SMILES O=C1C=C(O)C=C2OC(C3=CC(O)=C(O)C(O)=C3)=C(O[C@@H]3O[C@H](CO)[C@@H](O)[C@H](O)[C@H]3O)C=C12
- ethene (MNXM740127; chebi:18153), C2H4, charge 0, SMILES C=C

The same reaction in each source database:
- ModelSEED rxn04405: Ethylene + Mirtillin = Enin
